EC 2.4.1.130: dolichyl-phosphate-mannose-glycolipid alpha-mannosyltransferase (BRENDA)
Class: Transferases > Glycosyltransferases > Hexosyltransferases
transferred. Now covered by EC 2.4.1.258 (Dol-P-Man:Man5GlcNAc2-PP-Dol alpha-1,3-mannosyltransferase), EC 2.4.1.259 (Dol-P-Man:Man6GlcNAc2-PP-Dol alpha-1,2-mannosyltransferase), EC 2.4.1.260 (Dol-P-Man:Man7GlcNAc2-PP-Dol alpha-1,6-mannosyltransferase) and EC 2.4.1.261 (Dol-P-Man:Man8GlcNAc2-PP-Dol alpha-1,2-mannosyltransferase)